Organism: Homo sapiens
Source: DisGeNet, disease

Members (18):
- AHR, BCHE, DRD2, GAL, GCG, GNAS, GNRH1, HTR4, INS, KNG1, LEP, LHB, RYR2, SCT, TNF, TRH, VAV3, VIP

Category: Tachycardia